a (3R)-3-hydroxyhexadecanoyl-[acp domain within a fatty acid synthase] (cpd48906) in ModelSEED biochemistry

formula C30H56N3O10PR2S, charge 0; SMILES *[NH2+][C@@H](COP(=O)([O-])OCC(C)(C)[C@@H](O)C(=O)NCCC(=O)NCCSC(=O)C[C@H](O)CCCCCCCCCCCCC)C(*)=O

MetaCyc R-3-Hydroxypalmitoyl-TYPE-I-FAS-ACPs

Consumed in:
- a (3R)-3-hydroxyhexadecanoyl-[acp domain within a fatty acid synthase] <=> H2O + a (2E)-hexadec-2-enoyl-[acp domain within a fatty acid synthase] (rxn57560)
- NADP + a (3R)-3-hydroxyhexadecanoyl-[acp domain within a fatty acid synthase] <=> NADPH + H+ + a 3-oxohexadecanoyl-[acp domain within a fatty acid synthase] (rxn58176)